Regulon: T-box(Pro) regulon
Species: Paenibacillus sp. JDR-2
Database: RegPrecise 3
Biological process: Amino acid metabolism
Effector: Pro-tRNA
Regulator family: RF00230
Regulog: T-box(Pro) - Bacillales
Regulator type: RNA regulatory element
Size: 4 genes in 2 operons
Method: comparative genomics reconstruction; positions are relative to the first gene's start codon

Regulated operons:
- proS. Element: TCCAACAGCTTTGAT... at -280 (score 71.3). Genes: proS (Pjdr2_3812): Prolyl-tRNA synthetase (EC 6.1.1.15).
- proB-proA-proI. Element: ATGTAACGTGATGAC... at -267 (score 79). Genes: proB (Pjdr2_2468): Glutamate 5-kinase (EC 2.7.2.11); proA (Pjdr2_2467): Gamma-glutamyl phosphate reductase (EC 1.2.1.41); proI (Pjdr2_2466): Pyrroline-5-carboxylate reductase (EC 1.5.1.2).
